pathway: Glutathione metabolism

ModelSEED model template for fungi. Each reaction is followed by the functional roles that bring it into a model.

NADP + 2 GSH <=> NADPH + H+ + Oxidized glutathione (rxn00086; conditional)
  requires: Glutathione reductase (EC 1.8.1.7)
CoA + Oxidized glutathione <=> GSH + CoA-glutathione (rxn00824; conditional)
O2 + 2 GSH => H2O2 + Oxidized glutathione (rxn00090; conditional)
Oxidized glutathione + Protein dithiol <=> 2 GSH + Protein disulfide (rxn06527; conditional)
  requires: protein-disulfide reductase (glutathione) (EC 1.8.4.2)
NADP + Isocitrate <=> NADPH + CO2 + 2-Oxoglutarate (rxn00198; conditional)
  requires: isocitrate dehydrogenase (NADP+) (EC 1.1.1.42)
H2O2 + 2 GSH => 2 H2O + Oxidized glutathione (rxn00205; conditional)
  requires: Glutathione peroxidase (EC 1.11.1.9) OR glutathione peroxidase (EC 1.11.1.9)
2 GSH + Cystine <=> Oxidized glutathione + 2 Cysteine (rxn00822; conditional)
H2O + GSH <=> L-Glutamate + Cys-Gly (rxn00350; conditional)
  requires: Gamma-glutamyltranspeptidase (EC 2.3.2.2)
ATP + L-Glutamate + L-Cysteine => ADP + Phosphate + H+ + gamma-Glutamylcysteine (rxn00646; conditional)
  requires: Glutamate--cysteine ligase (EC 6.3.2.2) OR Glutathione biosynthesis bifunctional protein gshF (EC 6.3.2.2)(EC 6.3.2.3)
ATP + Glycine + gamma-Glutamylcysteine => ADP + Phosphate + GSH + H+ (rxn00351; conditional)
  requires: Glutathione biosynthesis bifunctional protein gshF (EC 6.3.2.2)(EC 6.3.2.3) OR Predicted alternative glutathione synthetase (EC 6.3.2.3) OR Glutathione synthetase (EC 6.3.2.3)
2 GSH + H2S2O3 <=> H+ + Sulfite + Oxidized glutathione + H2S (rxn06060; conditional)
Acetyl-CoA + R-S-Alanine <=> CoA + H+ + Mercapturic acid (rxn06626; conditional)
ATP + GSH + Spermine <=> ADP + Phosphate + H+ + Glutathionylspermine (rxn12042; conditional)
ATP + GSH + Glutathionylspermine <=> ADP + Phosphate + H+ + Bis(glutathionyl)spermine (rxn12043; conditional)
NADP + Bis(glutathionyl)spermine <=> NADPH + H+ + Bis(glutathionyl)spermine disulfide (rxn12046; conditional)
S-Adenosylmethioninamine + Cadaverine <=> H+ + 5-Methylthioadenosine + Aminopropylcadaverine (rxn12049; conditional)
ATP + GSH + Aminopropylcadaverine <=> ADP + Phosphate + H+ + Glutathionylaminopropylcadaverine (rxn12044; conditional)
ATP + GSH + Glutathionylaminopropylcadaverine <=> ADP + Phosphate + H+ + Homotrypanothione (rxn12045; conditional)
H2O + Homotrypanothione <=> GSH + Glutathionylaminopropylcadaverine (rxn12041; conditional)
2 H2O + ATP + 5-Oxoproline => ADP + Phosphate + L-Glutamate + H+ (rxn00186; conditional)
  requires: 5-oxoprolinase (EC 3.5.2.9)
H2O + Cys-Gly <=> Glycine + L-Cysteine (rxn00650; conditional)
  requires: Methionine aminopeptidase (EC 3.4.11.18) OR Cytosol aminopeptidase PepA (EC 3.4.11.1) OR Aminopeptidase YpdF (MP-, MA-, MS-, AP-, NP- specific) OR Membrane alanine aminopeptidase N (EC 3.4.11.2) OR Aminoacyl-histidine dipeptidase (Peptidase D) (EC 3.4.13.3) OR Isoaspartyl aminopeptidase (EC 3.4.19.5) OR Peptidase B (EC 3.4.11.23) OR Asp-X dipeptidase OR PepB aminopeptidase (EC 3.4.11.23)
ATP + GSH + Spermidine => ADP + Phosphate + H+ + Glutathionylspermidine (rxn01403; conditional)
  requires: Glutathionylspermidine synthase (EC 6.3.1.8) / Glutathionylspermidine amidohydrolase (EC 3.5.1.78) OR Glutathionylspermidine synthase (EC 6.3.1.8)
H2O + Glutathionylspermidine <=> GSH + Spermidine (rxn01404; conditional)
  requires: Glutathionylspermidine synthase (EC 6.3.1.8) / Glutathionylspermidine amidohydrolase (EC 3.5.1.78) OR Glutathionylspermidine amidohydrolase (EC 3.5.1.78)
NADP + 2 gamma-Glutamylcysteine <=> NADPH + H+ + Bis-gamma-glutamylcystine (rxn01980; conditional)
gamma-Glutamylcysteine => L-Cysteine + 5-Oxoproline (rxn01981; conditional)
  requires: Gamma-glutamyl cyclotransferase (EC 2.3.2.4)
NADP + TSH <=> NADPH + H+ + TSST (rxn02705; conditional)
H2O + TSST + 2'-Deoxyribonucleoside diphosphate <=> TSH + Ribonucleoside diphosphate (rxn12054; conditional)
H2O + TSH <=> GSH + Glutathionylspermidine (rxn12040; conditional)
ATP + GSH + Glutathionylspermidine <=> ADP + Phosphate + H+ + TSH (rxn02706; conditional)
Dehydroascorbate + TSH <=> L-Ascorbate + H+ + TSST (rxn12048; gapfilling)
GSH + L-Amino acid <=> Cys-Gly + (5-L-Glutamyl)-L-amino acid (rxn05952; conditional)
(5-L-Glutamyl)-L-amino acid <=> 5-Oxoproline + L-Amino acid (rxn06472; conditional)
NADP + Homotrypanothione <=> NADPH + H+ + Homotrypanothione disulfide (rxn12047; conditional)
TSH + ROOH <=> H2O + TSST + ROH (rxn12052; conditional)
  requires: peroxiredoxin (EC 1.11.1.15)